cis-3-hydroxyoctadec-9-enoyl-acp (cpd16632) in ModelSEED biochemistry

Formed in:
- NADPH + cis-3-oxooctadec-9-enoyl-acp <=> NADP + cis-3-hydroxyoctadec-9-enoyl-acp (rxn12326)
Consumed in:
- cis-3-hydroxyoctadec-9-enoyl-acp <=> H2O + trans,cis-octadec-2,9-enoyl-acp (rxn12325)